MNXR204670: reaction in the MetaNetX namespace

Reaction: NADH (MNXM10) + trans-octadec-2-enoyl-[acyl-carrier protein] (MNXM1564112) = Octadecanoyl-ACP (n-C18:0ACP) (MNXM1564046) + NAD(+) (MNXM8)
Not balanced or not checked.
Compounds:
- NADH (MNXM10; chebi:57945), C21H27N7O14P2, charge -2, SMILES NC(=O)C1=CN([C@@H]2O[C@H](COP(=O)([O-])OP(=O)([O-])OC[C@H]3O[C@@H](N4C=NC5=C4N=CN=C5N)[C@H](O)[C@@H]3O)[C@@H](O)[C@H]2O)C=CC1
- trans-octadec-2-enoyl-[acyl-carrier protein] (MNXM1564112; vmhM:toctd2eACP), C29H53N2O8PS*, charge -1, SMILES [*]OP(=O)([O-])OCC(C)(C)C(O)C(=O)NCCC(=O)NCCSC(=O)C=CCCCCCCCCCCCCCCC
- Octadecanoyl-ACP (n-C18:0ACP) (MNXM1564046; vmhM:ocdcaACP), C29H55N2O8PS*, charge -1, SMILES [*]OP(=O)([O-])OCC(C)(C)C(O)C(=O)NCCC(=O)NCCSC(=O)CCCCCCCCCCCCCCCCC
- NAD(+) (MNXM8; chebi:57540), C21H26N7O14P2, charge -1, SMILES NC(=O)C1=CC=C[N+]([C@@H]2O[C@H](COP(=O)([O-])OP(=O)([O-])OC[C@H]3O[C@@H](N4C=NC5=C4N=CN=C5N)[C@H](O)[C@@H]3O)[C@@H](O)[C@H]2O)=C1

The same reaction in each source database:
- VMH EAR180x: h + Nicotinamide adenine dinucleotide - reduced + trans-octadec-2-enoyl-[acyl-carrier protein] => Nicotinamide adenine dinucleotide + Octadecanoyl-ACP (n-C18:0ACP)
